Left side:
- D-maltopentaono-1,5-lactone: CHEBI:143186; formula C30H50O26, charge 0; SMILES O=C1O[C@H](CO)[C@@H](O[C@H]2O[C@H](CO)[C@@H](O[C@H]3O[C@H](CO)[C@@H](O[C@H]4O[C@H](CO)[C@@H](O[C@H]5O[C@H](CO)[C@@H](O)[C@H](O)[C@H]5O)[C@H](O)[C@H]4O)[C@H](O)[C@H]3O)[C@H](O)[C@H]2O)[C@H](O)[C@H]1O
- H2O [water]: CHEBI:15377; formula H2O, charge 0; SMILES O
Right side:
- D-maltopentaonate: CHEBI:143191; formula C30H51O27, charge -1; SMILES O=C([O-])[C@H](O)[C@@H](O)[C@H](O[C@H]1O[C@H](CO)[C@@H](O[C@H]2O[C@H](CO)[C@@H](O[C@H]3O[C@H](CO)[C@@H](O[C@H]4O[C@H](CO)[C@@H](O)[C@H](O)[C@H]4O)[C@H](O)[C@H]3O)[C@H](O)[C@H]2O)[C@H](O)[C@H]1O)[C@H](O)CO
- H(+) [hydron]: CHEBI:15378; formula H, charge 1; SMILES [H+]
Reaction SMILES (left to right): O=C1O[C@H](CO)[C@@H](O[C@H]2O[C@H](CO)[C@@H](O[C@H]3O[C@H](CO)[C@@H](O[C@H]4O[C@H](CO)[C@@H](O[C@H]5O[C@H](CO)[C@@H](O)[C@H](O)[C@H]5O)[C@H](O)[C@H]4O)[C@H](O)[C@H]3O)[C@H](O)[C@H]2O)[C@H](O)[C@H]1O.[H]O[H]>>O=C([O-])[C@H](O)[C@@H](O)[C@H](O[C@H]1O[C@H](CO)[C@@H](O[C@H]2O[C@H](CO)[C@@H](O[C@H]3O[C@H](CO)[C@@H](O[C@H]4O[C@H](CO)[C@@H](O)[C@H](O)[C@H]4O)[C@H](O)[C@H]3O)[C@H](O)[C@H]2O)[C@H](O)[C@H]1O)[C@H](O)CO.[H+]
Status: approved, chemically balanced.

Literature: PMID:16332885

These participants make up RHEA:59716: D-maltopentaono-1,5-lactone + H2O = D-maltopentaonate + H(+)
Comment: This reaction can occur spontaneously.
